YUH1 (SGD:S000003860)
GO-CAM causal activity model. Organism: Saccharomyces cerevisiae S288C.

Annotated activities:
- YUH1 has cysteine-type deubiquitinase activity; part of protein maturation [PMID 1429680, PMID 40347692]
- YUH1 acts in ubiquitin recycling [PMID 1429680]
- YUH1 has ubiquitin-like protein-specific endopeptidase activity [PMID 40347692]
Other statements:
- YUH1 (located in cytoplasm) [PMID 1429680]